Class: enzyme

Ligands:
- Approved drug: pemetrexed (inhibitor, inhibition; pKi 5.0; mouse; PMID 9762351)

Target: phosphoribosylglycinamide formyltransferase, phosphoribosylglycinamide synthetase, phosphoribosylaminoimidazole synthetase
Family: Cyclo-ligases; Hydroxymethyl-, formyl- and related transferases; Nucleoside synthesis and metabolism
Genes: human GART; mouse Gart; rat Gart